Curated chemical-gene interactions, Comparative Toxicogenomics Database
Organism: organism not stated

Interactions in context:
- the compound metabolite results in decreased activity of [GRIN1 protein binds to GRIN2A protein] (PMID 20858708)
- the compound metabolite results in decreased activity of [GRIN1 protein binds to GRIN2B protein] (PMID 20858708)
- the compound metabolite results in decreased activity of [GRIN1 protein binds to GRIN2C protein] (PMID 20858708)
- the compound metabolite results in decreased activity of [GRIN1 protein binds to GRIN2D protein] (PMID 20858708)

Compound: Naphthols (MeSH D009284)
